Pathway figure: Transcriptional and epigenetic regulation and functional dynamics in CD8+ T cell exhaustion
Paper: Glioblastoma at the crossroads: current understanding and future therapeutic horizons. Shilpi Singh, et al. Signal Transduct Target Ther. 2025;10(NA). PMC12238593, F9
Possible Homo sapiens genes, matched automatically to the figure's text: FOXO1, FOXO3, F3, ID3, TOX, EOMES, ID2, RUNX3, CXCR3

Caption: Transcriptional and epigenetic regulation and functional dynamics in CD8+ T cell exhaustion. The illustration depicts the intricate interplay between signaling pathways and transcriptional regulators that drive CD8+ T cell exhaustion in the TME. Key pathways include the PI3K/AKT signaling pathway and the modulation of the activity of FOXO1/3 transcription factors. In the nucleus, TCF-1 promotes stemness by upregulating genes such as ID-3, EOMES, Bcl-2/6, and c-Myb. Together with TCF-1, FOXO1/3 represses effector T cell (Teff) functions by regulating exhaustion-associated genes (ID-2, Tbet, Blimp-1, RUNX3, and TCF-7). Exhausted T cells progress through a continuum, transitioning from progenitor-like (pro/stem-like Tex) states (PD-1low, TCF-1+, and CXCR3+) to terminally exhausted (terminal Tex) states (PD-1hi, TOXhi, and TCF-1−). FOXO1/3 also govern antioxidant and proapoptotic genes and regulate cell cycle arrest genes, maintaining cellular integrity and upregulating PD-1 and TOX. PD-1 and TOX function as central mediators of epigenetic regulation, influencing chromatin accessibility and transcriptional programming to stabilize exhaustion phenotypes. This PD-1 epigenetic regulation shapes T cell function and metabolic fitness within the tumor microenvironment
